Organism: Homo sapiens
Category: Metabolite Pathway / Metabolic

Description:
Thiotepa is a drug that is not metabolized by the human body as determined by current research and biotransformer analysis. Thiotepa passes through the liver and is then excreted from the body mainly through the kidney.

Proteins:
Solute carrier organic anion transporter family member 1B1 (SLCO1B1, Q9Y6L6)

Compounds and other labels in the diagram:
Liver; Thiotepa

References:
PMID 29126136, PMID 10358072, PMID 10601278, PMID 10644574

Pathway: Thiotepa Drug Metabolism (SMP0130684, PW132352)